Organism: Arabidopsis thaliana (Mouse-ear cress)

Sub-pathway: CTP from cytidine
Step 1 of 3: Uridine/cytidine kinase UKL1, chloroplastic, gene UKL1 (At5g40870), UniProt Q9FKS0, EC 2.7.1.48
  cytidine + ATP => CMP + ADP + H(+) [RHEA:24674] PMID:31101721
  uridine + ATP => UMP + ADP + H(+) [RHEA:16825] PMID:21828290, PMID:31101721, PMID:31907295
  Location: Plastid, chloroplast. Cytoplasm
  Evidence for the pathway: curator inference
Step 1 of 3: Uridine/cytidine kinase UKL1, chloroplastic, gene UKL2 (At3g27190), UniProt Q9LK34, EC 2.7.1.48
  cytidine + ATP => CMP + ADP + H(+) [RHEA:24674] PMID:31101721
  uridine + ATP => UMP + ADP + H(+) [RHEA:16825] PMID:21828290, PMID:31101721, PMID:31907295
  Location: Plastid, chloroplast
  Evidence for the pathway: curator inference
Step 1 of 3: Uridine kinase-like protein 3, gene UKL3 (At1g55810), UniProt Q8VYB2, EC 2.7.1.48, 2.4.2.9
  UMP + diphosphate = 5-phospho-alpha-D-ribose 1-diphosphate + uracil [RHEA:13017]
  cytidine + ATP = CMP + ADP + H(+) [RHEA:24674]
  uridine + ATP = UMP + ADP + H(+) [RHEA:16825]
  Cofactors: Mg(2+)
  Regulation: Allosterically activated by GTP.
Step 1 of 3: Uridine kinase-like protein 4, gene UKL4 (At4g26510), UniProt O65583, EC 2.7.1.48, 2.4.2.9
  UMP + diphosphate = 5-phospho-alpha-D-ribose 1-diphosphate + uracil [RHEA:13017]
  cytidine + ATP = CMP + ADP + H(+) [RHEA:24674]
  uridine + ATP = UMP + ADP + H(+) [RHEA:16825]
  Cofactors: Mg(2+)
  Regulation: Allosterically activated by GTP.
Step 1 of 3: Uridine kinase-like protein 5, gene UKL5 (At3g27440), UniProt Q9LTY6, EC 2.7.1.48, 2.4.2.9
  UMP + diphosphate = 5-phospho-alpha-D-ribose 1-diphosphate + uracil [RHEA:13017]
  cytidine + ATP = CMP + ADP + H(+) [RHEA:24674]
  uridine + ATP = UMP + ADP + H(+) [RHEA:16825]
  Cofactors: Mg(2+)
  Regulation: Allosterically activated by GTP.
  Function: Involved in the pyrimidine salvage pathway.

Pathway: CTP biosynthesis via salvage pathway (pyrimidine metabolism) in Arabidopsis thaliana (Mouse-ear cress).
